Organism: Methanococcus vannielii

Sub-pathway: methane from methyl-coenzyme M
Step 1 of 1: Methyl-coenzyme M reductase subunit alpha, gene mcrA, UniProt P07961, EC 2.8.4.1
  coenzyme B + methyl-coenzyme M => coenzyme M-coenzyme B heterodisulfide + methane [RHEA:12532]
  Cofactors: coenzyme F430
  Location: Cytoplasm
  Evidence for the pathway: by similarity
Step 1 of 1: Methyl-coenzyme M reductase subunit beta, gene mcrB, UniProt P07956, EC 2.8.4.1
  coenzyme B + methyl-coenzyme M => coenzyme M-coenzyme B heterodisulfide + methane [RHEA:12532]
  Cofactors: coenzyme F430
  Location: Cytoplasm
  Evidence for the pathway: by similarity
Step 1 of 1: Methyl-coenzyme M reductase subunit gamma, gene mcrG, UniProt P07963, EC 2.8.4.1
  coenzyme B + methyl-coenzyme M => coenzyme M-coenzyme B heterodisulfide + methane [RHEA:12532]
  Cofactors: coenzyme F430
  Location: Cytoplasm
  Function: Component of the methyl-coenzyme M reductase (MCR) I that catalyzes the reductive cleavage of methyl-coenzyme M (CoM-S-CH3 or 2-(methylthio)ethanesulfonate) using coenzyme B (CoB or 7-mercaptoheptanoylthreonine phosphate) as reductant which results in the production of methane and the mixed heterodisulfide of CoB and CoM (CoM-S-S-CoB). This is the final step in methanogenesis.
  Evidence for the pathway: by similarity

Pathway: methyl-coenzyme M reduction (one-carbon metabolism) in Methanococcus vannielii.
